Pathway figure: Notch signaling: its roles and therapeutic potential in hematological malignancies
Paper: Notch signaling: its roles and therapeutic potential in hematological malignancies. Yisu Gu, et al. Oncotarget. 2016 May 17;7(20):29804-29823. PMC5045435, Figure 2
Candidate Homo sapiens genes, from OCR of the figure and alias matching: NOTCH1, NOTCH2, NOTCH4, NOTCH3

Caption: All four Notch receptors have been reported to play a role in multiple hematological malignancies. The mechanism of receptor activation and subsequent aberrant activity relies in some case on genetic mutations, often affecting the receptor itself (as in the case of Notch1 in T-ALL), but also targeting signaling negative regulators such as FBXW7, an ubiquitin ligase that is implicated in NICD turnover. In some instances, increased pathway activation is due to receptor up-regulation or increased expression of specific ligands, the latter occurring in tumor cells and/or stromal cells (see text for more details).
